Reactions with no subsystem in Ogataea polymorpha (part 7 of 8)
Subsystem of hanpo-GEM, a genome-scale metabolic model of Ogataea polymorpha. It holds 1245 reactions and 360 genes.

reaction | equation | compartment | EC | gene rule | PMID
r_2252: 2-enoyl-CoA hydratase (3-hydroxyoctadecanoyl-CoA) | H2O + trans-octadec-2-enoyl-CoA → 3-hydroxyoctadecanoyl-CoA | peroxisome | 1.1.1.n12, 4.2.1.119 | Hanpo2_16776 or OLD_rhto_RHTO_03342 | 12697341
r_2269: 3-hydroxyacyl-CoA dehydrogenase (3-oxooctadecanoyl-CoA) | 3-hydroxyoctadecanoyl-CoA + NAD → 3-oxooctadecanoyl-CoA + H+ + NADH | peroxisome | 1.1.1.n12, 4.2.1.119 | Hanpo2_16776 or OLD_rhto_RHTO_03342 | 12697341
r_2253: 2-enoyl-CoA hydratase (3-hydroxyhexacosanoyl-CoA) | H2O + trans-hexacos-2-enoyl-CoA → (S)-3-hydroxyhexacosanoyl-CoA | peroxisome | 1.1.1.n12, 4.2.1.119 | Hanpo2_16776 or OLD_rhto_RHTO_03342 | 12697341
r_2270: 3-hydroxyacyl-CoA dehydrogenase (3-oxohexacosanoyl-CoA) | (S)-3-hydroxyhexacosanoyl-CoA + NAD → 3-oxohexacosanoyl-CoA + H+ + NADH | peroxisome | 1.1.1.n12, 4.2.1.119 | Hanpo2_16776 or OLD_rhto_RHTO_03342 | 12697341
r_2254: 2-enoyl-CoA hydratase (3-hydroxybutanoyl-CoA) | H2O + but-2-enoyl-CoA → (R)-3-hydroxybutanoyl-CoA | peroxisome | 1.1.1.n12, 4.2.1.119 | Hanpo2_16776 or OLD_rhto_RHTO_03342 | 12697341
r_2271: 3-hydroxyacyl-CoA dehydrogenase (3-oxobutanoyl-CoA) | NAD + (R)-3-hydroxybutanoyl-CoA → H+ + NADH + acetoacetyl-CoA | peroxisome | 1.1.1.n12, 4.2.1.119 | Hanpo2_16776 or OLD_rhto_RHTO_03342 | 12697341
r_2255: 2-enoyl-CoA hydratase (3-hydroxyhexanoyl-CoA) | H2O + trans-hex-2-enoyl-CoA → (R)-3-hydroxyhexanoyl-CoA | peroxisome | 1.1.1.n12, 4.2.1.119 | Hanpo2_16776 or OLD_rhto_RHTO_03342 | 12697341
r_2272: 3-hydroxyacyl-CoA dehydrogenase (3-oxohexanoyl-CoA) | NAD + (R)-3-hydroxyhexanoyl-CoA → H+ + NADH + 3-oxohexanoyl-CoA | peroxisome | 1.1.1.n12, 4.2.1.119 | Hanpo2_16776 or OLD_rhto_RHTO_03342 | 12697341
r_2256: 2-enoyl-CoA hydratase (3-hydroxyoctanoyl-CoA) | H2O + trans-oct-2-enoyl-CoA → (R)-3-hydroxyoctanoyl-CoA | peroxisome | 1.1.1.n12, 4.2.1.119 | Hanpo2_16776 or OLD_rhto_RHTO_03342 | 12697341
r_2273: 3-hydroxyacyl-CoA dehydrogenase (3-oxooctanoyl-CoA) | NAD + (R)-3-hydroxyoctanoyl-CoA → H+ + NADH + 3-oxooctanoyl-CoA | peroxisome | 1.1.1.n12, 4.2.1.119 | Hanpo2_16776 or OLD_rhto_RHTO_03342 | 12697341
r_2257: 2-enoyl-CoA hydratase (3-hydroxyicosanoyl-CoA) | H2O + trans-icos-2-enoyl-CoA → (R)-3-hydroxyicosanoyl-CoA | peroxisome | 1.1.1.n12, 4.2.1.119 | Hanpo2_16776 or OLD_rhto_RHTO_03342 | 12697341
r_2274: 3-hydroxyacyl-CoA dehydrogenase (3-oxoicosanoyl-CoA) | NAD + (R)-3-hydroxyicosanoyl-CoA → H+ + NADH + 3-oxoicosanoyl-CoA | peroxisome | 1.1.1.n12, 4.2.1.119 | Hanpo2_16776 or OLD_rhto_RHTO_03342 | 12697341
r_2258: 2-enoyl-CoA hydratase (3-hydroxydocosanoyl-CoA) | H2O + trans-docos-2-enoyl-CoA → (R)-3-hydroxydocosanoyl-CoA | peroxisome | 1.1.1.n12, 4.2.1.119 | Hanpo2_16776 or OLD_rhto_RHTO_03342 | 12697341
r_2275: 3-hydroxyacyl-CoA dehydrogenase (3-oxodocosanoyl-CoA) | NAD + (R)-3-hydroxydocosanoyl-CoA → H+ + NADH + 3-oxodocosanoyl-CoA | peroxisome | 1.1.1.n12, 4.2.1.119 | Hanpo2_16776 or OLD_rhto_RHTO_03342 | 12697341
r_2259: 2-enoyl-CoA hydratase (3-hydroxytetracosanoyl-CoA) | H2O + trans-tetracos-2-enoyl-CoA → (R)-3-hydroxytetracosanoyl-CoA | peroxisome | 1.1.1.n12, 4.2.1.119 | Hanpo2_16776 or OLD_rhto_RHTO_03342 | 12697341
r_2276: 3-hydroxyacyl-CoA dehydrogenase (3-oxotetracosanoyl-CoA) | NAD + (R)-3-hydroxytetracosanoyl-CoA → H+ + NADH + 3-oxotetracosanoyl-CoA | peroxisome | 1.1.1.n12, 4.2.1.119 | Hanpo2_16776 or OLD_rhto_RHTO_03342 | 12697341
r_2260: 2-enoyl-CoA hydratase (3-hydroxy-cis-hexadec-9-enoyl-CoA) | H2O + trans-2,cis-9-hexadecadienoyl-CoA → (R)-3-hydroxy-cis-hexadec-9-enoyl-CoA | peroxisome | 1.1.1.n12, 4.2.1.119 | Hanpo2_16776 or OLD_rhto_RHTO_03342 | 12697341
r_2277: 3-hydroxyacyl-CoA dehydrogenase (3-oxo-cis-hexadec-9-enoyl-CoA) | NAD + (R)-3-hydroxy-cis-hexadec-9-enoyl-CoA → H+ + NADH + 3-oxo-cis-hexadec-9-enoyl-CoA | peroxisome | 1.1.1.n12, 4.2.1.119 | Hanpo2_16776 or OLD_rhto_RHTO_03342 | 12697341
r_2261: 2-enoyl-CoA hydratase (3-hydroxy-cis-tetradec-7-enoyl-CoA) | H2O + trans-2,cis-7-tetradecadienoyl-CoA → (R)-3-hydroxy-cis-tetradec-7-enoyl-CoA | peroxisome | 1.1.1.n12, 4.2.1.119 | Hanpo2_16776 or OLD_rhto_RHTO_03342 | 12697341
r_2278: 3-hydroxyacyl-CoA dehydrogenase (3-oxo-cis-tetradec-7-enoyl-CoA) | NAD + (R)-3-hydroxy-cis-tetradec-7-enoyl-CoA → H+ + NADH + 3-oxo-cis-tetradec-7-enoyl-CoA | peroxisome | 1.1.1.n12, 4.2.1.119 | Hanpo2_16776 or OLD_rhto_RHTO_03342 | 12697341
r_2262: 2-enoyl-CoA hydratase (3-hydroxy-cis-dodec-5-enoyl-CoA) | H2O + trans-2,cis-5-dodecadienoyl-CoA → (R)-3-hydroxy-cis-dodec-5-enoyl-CoA | peroxisome | 1.1.1.n12, 4.2.1.119 | Hanpo2_16776 or OLD_rhto_RHTO_03342 | 12697341
r_2279: 3-hydroxyacyl-CoA dehydrogenase (3-oxo-cis-dodec-5-enoyl-CoA) | NAD + (R)-3-hydroxy-cis-dodec-5-enoyl-CoA → H+ + NADH + 3-oxo-cis-dodec-5-enoyl-CoA | peroxisome | 1.1.1.n12, 4.2.1.119 | Hanpo2_16776 or OLD_rhto_RHTO_03342 | 12697341
r_2263: 2-enoyl-CoA hydratase (3-hydroxy-cis-octadec-9-enoyl-CoA) | H2O + trans-2,cis-9-octadecadienoyl-CoA → (R)-3-hydroxy-cis-octadec-9-enoyl-CoA | peroxisome | 1.1.1.n12, 4.2.1.119 | Hanpo2_16776 or OLD_rhto_RHTO_03342 | 12697341
r_2280: 3-hydroxyacyl-CoA dehydrogenase (3-oxo-cis-octadec-9-enoyl-CoA) | NAD + (R)-3-hydroxy-cis-octadec-9-enoyl-CoA → H+ + NADH + 3-oxo-cis-octadec-9-enoyl-CoA | peroxisome | 1.1.1.n12, 4.2.1.119 | Hanpo2_16776 or OLD_rhto_RHTO_03342 | 12697341
r_2264: 2-enoyl-CoA hydratase (3-hydroxy-cis-hexadec-7-enoyl-CoA) | H2O + trans-2,cis-7-hexadecadienoyl-CoA → (R)-3-hydroxy-cis-hexadec-7-enoyl-CoA | peroxisome | 1.1.1.n12, 4.2.1.119 | Hanpo2_16776 or OLD_rhto_RHTO_03342 | 12697341
r_2281: 3-hydroxyacyl-CoA dehydrogenase (3-oxo-cis-hexadec-7-enoyl-CoA) | NAD + (R)-3-hydroxy-cis-hexadec-7-enoyl-CoA → H+ + NADH + 3-oxo-cis-hexadec-7-enoyl-CoA | peroxisome | 1.1.1.n12, 4.2.1.119 | Hanpo2_16776 or OLD_rhto_RHTO_03342 | 12697341
r_2265: 2-enoyl-CoA hydratase (3-hydroxy-cis-tetradec-5-enoyl-CoA) | H2O + trans-2,cis-5-tetradecadienoyl-CoA → (R)-3-hydroxy-cis-tetradec-5-enoyl-CoA | peroxisome | 1.1.1.n12, 4.2.1.119 | Hanpo2_16776 or OLD_rhto_RHTO_03342 | 12697341
r_2282: 3-hydroxyacyl-CoA dehydrogenase (3-oxo-cis-tetradec-5-enoyl-CoA) | NAD + (R)-3-hydroxy-cis-tetradec-5-enoyl-CoA → H+ + NADH + 3-oxo-cis-tetradec-5-enoyl-CoA | peroxisome | 1.1.1.n12, 4.2.1.119 | Hanpo2_16776 or OLD_rhto_RHTO_03342 | 12697341
r_2301: delta(3,5)-delta(2,4)-dienoyl-CoA isomerase (trans-3,cis-5-dodecadienoyl-CoA) | trans-3,cis-5-dodecadienoyl-CoA → trans-2,trans-4-dodecadienoyl-CoA | peroxisome | 5.3.3.- | Hanpo2_94867 | 12697341
r_2302: delta(3,5)-delta(2,4)-dienoyl-CoA isomerase (trans-3,cis-5-tetradecadienoyl-CoA) | trans-3,cis-5-tetradecadienoyl-CoA → trans-2,trans-4-tetradecadienoyl-CoA | peroxisome | 5.3.3.- | Hanpo2_94867 | 12697341
r_3124: PI 3-P phosphatase (1-16:0, 2-18:1), cytoplasm | H2O + 1-phosphatidyl-1D-myo-inositol 3-phosphate (1-16:0, 2-18:1) → phosphate + 1-phosphatidyl-1D-myo-inositol (1-16:0, 2-18:1) | cytoplasm | - | Hanpo2_92152 or Hanpo2_94126 | -
r_3126: PI 3-P phosphatase (1-18:0, 2-18:1), cytoplasm | H2O + 1-phosphatidyl-1D-myo-inositol 3-phosphate (1-18:0, 2-18:1) → phosphate + 1-phosphatidyl-1D-myo-inositol (1-18:0, 2-18:1) | cytoplasm | - | Hanpo2_92152 or Hanpo2_94126 | -
r_3127: PI 3-P phosphatase (1-18:1, 2-18:1), cytoplasm | H2O + 1-phosphatidyl-1D-myo-inositol 3-phosphate (1-18:1, 2-18:1) → phosphate + 1-phosphatidyl-1D-myo-inositol (1-18:1, 2-18:1) | cytoplasm | - | Hanpo2_92152 or Hanpo2_94126 | -
r_3172: PI 4-P phosphatase (1-16:0, 2-18:1), Golgi membrane | H2O + 1-phosphatidyl-1D-myo-inositol 4-phosphate (1-16:0, 2-18:1) → phosphate + 1-phosphatidyl-1D-myo-inositol (1-16:0, 2-18:1) | Golgi membrane | - | Hanpo2_82309 | -
r_3174: PI 4-P phosphatase (1-18:0, 2-18:1), Golgi membrane | H2O + 1-phosphatidyl-1D-myo-inositol 4-phosphate (1-18:0, 2-18:1) → phosphate + 1-phosphatidyl-1D-myo-inositol (1-18:0, 2-18:1) | Golgi membrane | - | Hanpo2_82309 | -
r_3175: PI 4-P phosphatase (1-18:1, 2-18:1), Golgi membrane | H2O + 1-phosphatidyl-1D-myo-inositol 4-phosphate (1-18:1, 2-18:1) → phosphate + 1-phosphatidyl-1D-myo-inositol (1-18:1, 2-18:1) | Golgi membrane | - | Hanpo2_82309 | -
r_3228: DGPP phosphatase (1-16:0, 2-18:1), vacuolar membrane | H2O + 1,2-diacylglycerol 3-diphosphate (1-16:0, 2-18:1) → phosphate + phosphatidate (1-16:0, 2-18:1) + H+ | vacuolar membrane | - | Hanpo2_103253 | -
r_3230: DGPP phosphatase (1-18:0, 2-18:1), vacuolar membrane | H2O + 1,2-diacylglycerol 3-diphosphate (1-18:0, 2-18:1) → phosphate + phosphatidate (1-18:0, 2-18:1) + H+ | vacuolar membrane | - | Hanpo2_103253 | -
r_3231: DGPP phosphatase (1-18:1, 2-18:1), vacuolar membrane | H2O + 1,2-diacylglycerol 3-diphosphate (1-18:1, 2-18:1) → phosphate + phosphatidate (1-18:1, 2-18:1) + H+ | vacuolar membrane | - | Hanpo2_103253 | -
r_3254: episteryl ester hydrolase (16:1), lipid particle | H2O + episteryl palmitoleate → H+ + palmitoleate + episterol | lipid particle | 3.1.1.13 | Hanpo2_47173 | 16835446
r_3255: episteryl ester hydrolase (18:1), lipid particle | H2O + episteryl oleate → H+ + oleate + episterol | lipid particle | 3.1.1.13 | Hanpo2_47173 | 16835446
r_3256: fecosteryl ester hydrolase (16:1), lipid particle | H2O + fecosteryl palmitoleate → fecosterol + H+ + palmitoleate | lipid particle | 3.1.1.13 | Hanpo2_47173 | 16835446
r_3257: fecosteryl ester hydrolase (18:1), lipid particle | H2O + fecosteryl oleate → fecosterol + H+ + oleate | lipid particle | 3.1.1.13 | Hanpo2_47173 | 16835446
r_3258: lanosteryl ester hydrolase (16:1), lipid particle | H2O + lanosteryl palmitoleate → H+ + palmitoleate + lanosterol | lipid particle | 3.1.1.13 | Hanpo2_47173 | 16835446
r_3259: lanosteryl ester hydrolase (18:1), lipid particle | H2O + lanosteryl oleate → H+ + oleate + lanosterol | lipid particle | 3.1.1.13 | Hanpo2_47173 | 16835446
r_3260: zymosteryl ester hydrolase (16:1), lipid particle | H2O + zymosteryl palmitoleate → H+ + zymosterol + palmitoleate | lipid particle | 3.1.1.13 | Hanpo2_47173 | 16835446
r_3261: zymosteryl ester hydrolase (18:1), lipid particle | H2O + zymosteryl oleate → H+ + zymosterol + oleate | lipid particle | 3.1.1.13 | Hanpo2_47173 | 16835446
r_3262: zymosteryl ester hydrolase (16:1), cell envelope | H2O + zymosteryl palmitoleate → H+ + zymosterol + palmitoleate | cell envelope | 3.1.1.13 | Hanpo2_47173 | 15632184
r_3263: zymosteryl ester hydrolase (18:1), cell envelope | H2O + zymosteryl oleate → H+ + zymosterol + oleate | cell envelope | 3.1.1.13 | Hanpo2_47173 | 15632184
r_3428: IPC synthase (PI (1-16:0, 2-16:1) ceramide-1 (C24)) | ceramide-1 (C24) [Golgi] + 1-phosphatidyl-1D-myo-inositol (1-16:0, 2-16:1) [Golgi membrane] → inositol-P-ceramide A (C24) [Golgi] + diglyceride (1-16:0, 2-16:1) [Golgi membrane] | several | 2.-.-.- | Hanpo2_16688 and (Hanpo2_16414 or Hanpo2_16571 or Hanpo2_41957) | 18296751, 9092515
r_3429: IPC synthase (PI (1-16:1, 2-16:1) ceramide-1 (C24)) | ceramide-1 (C24) [Golgi] + 1-phosphatidyl-1D-myo-inositol (1-16:1, 2-16:1) [Golgi membrane] → inositol-P-ceramide A (C24) [Golgi] + diglyceride (1-16:1, 2-16:1) [Golgi membrane] | several | 2.-.-.- | Hanpo2_16688 and (Hanpo2_16414 or Hanpo2_16571 or Hanpo2_41957) | 18296751, 9092515
r_3430: IPC synthase (PI (1-18:0, 2-16:1) ceramide-1 (C24)) | ceramide-1 (C24) [Golgi] + 1-phosphatidyl-1D-myo-inositol (1-18:0, 2-16:1) [Golgi membrane] → inositol-P-ceramide A (C24) [Golgi] + diglyceride (1-18:0, 2-16:1) [Golgi membrane] | several | 2.-.-.- | Hanpo2_16688 and (Hanpo2_16414 or Hanpo2_16571 or Hanpo2_41957) | 18296751, 9092515
r_3431: IPC synthase (PI (1-18:1, 2-16:1) ceramide-1 (C24)) | ceramide-1 (C24) [Golgi] + 1-phosphatidyl-1D-myo-inositol (1-18:1, 2-16:1) [Golgi membrane] → inositol-P-ceramide A (C24) [Golgi] + diglyceride (1-18:1, 2-16:1) [Golgi membrane] | several | 2.-.-.- | Hanpo2_16688 and (Hanpo2_16414 or Hanpo2_16571 or Hanpo2_41957) | 18296751, 9092515
r_3433: IPC synthase (PI (1-16:1, 2-18:1) ceramide-1 (C24)) | ceramide-1 (C24) [Golgi] + 1-phosphatidyl-1D-myo-inositol (1-16:1, 2-18:1) [Golgi membrane] → inositol-P-ceramide A (C24) [Golgi] + diglyceride (1-16:1, 2-18:1) [Golgi membrane] | several | 2.-.-.- | Hanpo2_16688 and (Hanpo2_16414 or Hanpo2_16571 or Hanpo2_41957) | 18296751, 9092515
r_3436: IPC synthase (PI (1-16:0, 2-16:1) ceramide-1 (C26)) | ceramide-1 (C26) [Golgi] + 1-phosphatidyl-1D-myo-inositol (1-16:0, 2-16:1) [Golgi membrane] → inositol-P-ceramide A (C26) [Golgi] + diglyceride (1-16:0, 2-16:1) [Golgi membrane] | several | 2.-.-.- | Hanpo2_16688 and (Hanpo2_16414 or Hanpo2_16571 or Hanpo2_41957) | 18296751, 9092515
r_3437: IPC synthase (PI (1-16:1, 2-16:1) ceramide-1 (C26)) | ceramide-1 (C26) [Golgi] + 1-phosphatidyl-1D-myo-inositol (1-16:1, 2-16:1) [Golgi membrane] → inositol-P-ceramide A (C26) [Golgi] + diglyceride (1-16:1, 2-16:1) [Golgi membrane] | several | 2.-.-.- | Hanpo2_16688 and (Hanpo2_16414 or Hanpo2_16571 or Hanpo2_41957) | 18296751, 9092515
r_3438: IPC synthase (PI (1-18:0, 2-16:1) ceramide-1 (C26)) | ceramide-1 (C26) [Golgi] + 1-phosphatidyl-1D-myo-inositol (1-18:0, 2-16:1) [Golgi membrane] → inositol-P-ceramide A (C26) [Golgi] + diglyceride (1-18:0, 2-16:1) [Golgi membrane] | several | 2.-.-.- | Hanpo2_16688 and (Hanpo2_16414 or Hanpo2_16571 or Hanpo2_41957) | 18296751, 9092515
r_3439: IPC synthase (PI (1-18:1, 2-16:1) ceramide-1 (C26)) | ceramide-1 (C26) [Golgi] + 1-phosphatidyl-1D-myo-inositol (1-18:1, 2-16:1) [Golgi membrane] → inositol-P-ceramide A (C26) [Golgi] + diglyceride (1-18:1, 2-16:1) [Golgi membrane] | several | 2.-.-.- | Hanpo2_16688 and (Hanpo2_16414 or Hanpo2_16571 or Hanpo2_41957) | 18296751, 9092515
r_3441: IPC synthase (PI (1-16:1, 2-18:1) ceramide-1 (C26)) | ceramide-1 (C26) [Golgi] + 1-phosphatidyl-1D-myo-inositol (1-16:1, 2-18:1) [Golgi membrane] → inositol-P-ceramide A (C26) [Golgi] + diglyceride (1-16:1, 2-18:1) [Golgi membrane] | several | 2.-.-.- | Hanpo2_16688 and (Hanpo2_16414 or Hanpo2_16571 or Hanpo2_41957) | 18296751, 9092515
r_3444: IPC synthase (PI (1-16:0, 2-16:1) ceramide-2' (C24)) | ceramide-2' (C24) [Golgi] + 1-phosphatidyl-1D-myo-inositol (1-16:0, 2-16:1) [Golgi membrane] → inositol-P-ceramide B' (C24) [Golgi] + diglyceride (1-16:0, 2-16:1) [Golgi membrane] | several | 2.-.-.- | Hanpo2_16688 and (Hanpo2_16414 or Hanpo2_16571 or Hanpo2_41957) | 18296751, 9092515
r_3445: IPC synthase (PI (1-16:1, 2-16:1) ceramide-2' (C24)) | ceramide-2' (C24) [Golgi] + 1-phosphatidyl-1D-myo-inositol (1-16:1, 2-16:1) [Golgi membrane] → inositol-P-ceramide B' (C24) [Golgi] + diglyceride (1-16:1, 2-16:1) [Golgi membrane] | several | 2.-.-.- | Hanpo2_16688 and (Hanpo2_16414 or Hanpo2_16571 or Hanpo2_41957) | 18296751, 9092515
r_3446: IPC synthase (PI (1-18:0, 2-16:1) ceramide-2' (C24)) | ceramide-2' (C24) [Golgi] + 1-phosphatidyl-1D-myo-inositol (1-18:0, 2-16:1) [Golgi membrane] → inositol-P-ceramide B' (C24) [Golgi] + diglyceride (1-18:0, 2-16:1) [Golgi membrane] | several | 2.-.-.- | Hanpo2_16688 and (Hanpo2_16414 or Hanpo2_16571 or Hanpo2_41957) | 18296751, 9092515
r_3447: IPC synthase (PI (1-18:1, 2-16:1) ceramide-2' (C24)) | ceramide-2' (C24) [Golgi] + 1-phosphatidyl-1D-myo-inositol (1-18:1, 2-16:1) [Golgi membrane] → inositol-P-ceramide B' (C24) [Golgi] + diglyceride (1-18:1, 2-16:1) [Golgi membrane] | several | 2.-.-.- | Hanpo2_16688 and (Hanpo2_16414 or Hanpo2_16571 or Hanpo2_41957) | 18296751, 9092515
r_3449: IPC synthase (PI (1-16:1, 2-18:1) ceramide-2' (C24)) | ceramide-2' (C24) [Golgi] + 1-phosphatidyl-1D-myo-inositol (1-16:1, 2-18:1) [Golgi membrane] → inositol-P-ceramide B' (C24) [Golgi] + diglyceride (1-16:1, 2-18:1) [Golgi membrane] | several | 2.-.-.- | Hanpo2_16688 and (Hanpo2_16414 or Hanpo2_16571 or Hanpo2_41957) | 18296751, 9092515
r_3452: IPC synthase (PI (1-16:0, 2-16:1) ceramide-2' (C26)) | ceramide-2' (C26) [Golgi] + 1-phosphatidyl-1D-myo-inositol (1-16:0, 2-16:1) [Golgi membrane] → inositol-P-ceramide B' (C26) [Golgi] + diglyceride (1-16:0, 2-16:1) [Golgi membrane] | several | 2.-.-.- | Hanpo2_16688 and (Hanpo2_16414 or Hanpo2_16571 or Hanpo2_41957) | 18296751, 9092515
r_3453: IPC synthase (PI (1-16:1, 2-16:1) ceramide-2' (C26)) | ceramide-2' (C26) [Golgi] + 1-phosphatidyl-1D-myo-inositol (1-16:1, 2-16:1) [Golgi membrane] → inositol-P-ceramide B' (C26) [Golgi] + diglyceride (1-16:1, 2-16:1) [Golgi membrane] | several | 2.-.-.- | Hanpo2_16688 and (Hanpo2_16414 or Hanpo2_16571 or Hanpo2_41957) | 18296751, 9092515
r_3454: IPC synthase (PI (1-18:0, 2-16:1) ceramide-2' (C26)) | ceramide-2' (C26) [Golgi] + 1-phosphatidyl-1D-myo-inositol (1-18:0, 2-16:1) [Golgi membrane] → inositol-P-ceramide B' (C26) [Golgi] + diglyceride (1-18:0, 2-16:1) [Golgi membrane] | several | 2.-.-.- | Hanpo2_16688 and (Hanpo2_16414 or Hanpo2_16571 or Hanpo2_41957) | 18296751, 9092515
r_3455: IPC synthase (PI (1-18:1, 2-16:1) ceramide-2' (C26)) | ceramide-2' (C26) [Golgi] + 1-phosphatidyl-1D-myo-inositol (1-18:1, 2-16:1) [Golgi membrane] → inositol-P-ceramide B' (C26) [Golgi] + diglyceride (1-18:1, 2-16:1) [Golgi membrane] | several | 2.-.-.- | Hanpo2_16688 and (Hanpo2_16414 or Hanpo2_16571 or Hanpo2_41957) | 18296751, 9092515
r_3457: IPC synthase (PI (1-16:1, 2-18:1) ceramide-2' (C26)) | ceramide-2' (C26) [Golgi] + 1-phosphatidyl-1D-myo-inositol (1-16:1, 2-18:1) [Golgi membrane] → inositol-P-ceramide B' (C26) [Golgi] + diglyceride (1-16:1, 2-18:1) [Golgi membrane] | several | 2.-.-.- | Hanpo2_16688 and (Hanpo2_16414 or Hanpo2_16571 or Hanpo2_41957) | 18296751, 9092515
r_3460: IPC synthase (PI (1-16:0, 2-16:1) ceramide-2 (C24)) | ceramide-2 (C24) [Golgi] + 1-phosphatidyl-1D-myo-inositol (1-16:0, 2-16:1) [Golgi membrane] → inositol-P-ceramide B (C24) [Golgi] + diglyceride (1-16:0, 2-16:1) [Golgi membrane] | several | 2.-.-.- | Hanpo2_16688 and (Hanpo2_16414 or Hanpo2_16571 or Hanpo2_41957) | 18296751, 9092515
r_3461: IPC synthase (PI (1-16:1, 2-16:1) ceramide-2 (C24)) | ceramide-2 (C24) [Golgi] + 1-phosphatidyl-1D-myo-inositol (1-16:1, 2-16:1) [Golgi membrane] → inositol-P-ceramide B (C24) [Golgi] + diglyceride (1-16:1, 2-16:1) [Golgi membrane] | several | 2.-.-.- | Hanpo2_16688 and (Hanpo2_16414 or Hanpo2_16571 or Hanpo2_41957) | 18296751, 9092515
r_3462: IPC synthase (PI (1-18:0, 2-16:1) ceramide-2 (C24)) | ceramide-2 (C24) [Golgi] + 1-phosphatidyl-1D-myo-inositol (1-18:0, 2-16:1) [Golgi membrane] → inositol-P-ceramide B (C24) [Golgi] + diglyceride (1-18:0, 2-16:1) [Golgi membrane] | several | 2.-.-.- | Hanpo2_16688 and (Hanpo2_16414 or Hanpo2_16571 or Hanpo2_41957) | 18296751, 9092515
r_3463: IPC synthase (PI (1-18:1, 2-16:1) ceramide-2 (C24)) | ceramide-2 (C24) [Golgi] + 1-phosphatidyl-1D-myo-inositol (1-18:1, 2-16:1) [Golgi membrane] → inositol-P-ceramide B (C24) [Golgi] + diglyceride (1-18:1, 2-16:1) [Golgi membrane] | several | 2.-.-.- | Hanpo2_16688 and (Hanpo2_16414 or Hanpo2_16571 or Hanpo2_41957) | 18296751, 9092515
r_3465: IPC synthase (PI (1-16:1, 2-18:1) ceramide-2 (C24)) | ceramide-2 (C24) [Golgi] + 1-phosphatidyl-1D-myo-inositol (1-16:1, 2-18:1) [Golgi membrane] → inositol-P-ceramide B (C24) [Golgi] + diglyceride (1-16:1, 2-18:1) [Golgi membrane] | several | 2.-.-.- | Hanpo2_16688 and (Hanpo2_16414 or Hanpo2_16571 or Hanpo2_41957) | 18296751, 9092515
r_3468: IPC synthase (PI (1-16:0, 2-16:1) ceramide-2 (C26)) | ceramide-2 (C26) [Golgi] + 1-phosphatidyl-1D-myo-inositol (1-16:0, 2-16:1) [Golgi membrane] → inositol-P-ceramide B (C26) [Golgi] + diglyceride (1-16:0, 2-16:1) [Golgi membrane] | several | 2.-.-.- | Hanpo2_16688 and (Hanpo2_16414 or Hanpo2_16571 or Hanpo2_41957) | 18296751, 9092515
r_3469: IPC synthase (PI (1-16:1, 2-16:1) ceramide-2 (C26)) | ceramide-2 (C26) [Golgi] + 1-phosphatidyl-1D-myo-inositol (1-16:1, 2-16:1) [Golgi membrane] → inositol-P-ceramide B (C26) [Golgi] + diglyceride (1-16:1, 2-16:1) [Golgi membrane] | several | 2.-.-.- | Hanpo2_16688 and (Hanpo2_16414 or Hanpo2_16571 or Hanpo2_41957) | 18296751, 9092515
r_3470: IPC synthase (PI (1-18:0, 2-16:1) ceramide-2 (C26)) | ceramide-2 (C26) [Golgi] + 1-phosphatidyl-1D-myo-inositol (1-18:0, 2-16:1) [Golgi membrane] → inositol-P-ceramide B (C26) [Golgi] + diglyceride (1-18:0, 2-16:1) [Golgi membrane] | several | 2.-.-.- | Hanpo2_16688 and (Hanpo2_16414 or Hanpo2_16571 or Hanpo2_41957) | 18296751, 9092515
r_3471: IPC synthase (PI (1-18:1, 2-16:1) ceramide-2 (C26)) | ceramide-2 (C26) [Golgi] + 1-phosphatidyl-1D-myo-inositol (1-18:1, 2-16:1) [Golgi membrane] → inositol-P-ceramide B (C26) [Golgi] + diglyceride (1-18:1, 2-16:1) [Golgi membrane] | several | 2.-.-.- | Hanpo2_16688 and (Hanpo2_16414 or Hanpo2_16571 or Hanpo2_41957) | 18296751, 9092515
r_3473: IPC synthase (PI (1-16:1, 2-18:1) ceramide-2 (C26)) | ceramide-2 (C26) [Golgi] + 1-phosphatidyl-1D-myo-inositol (1-16:1, 2-18:1) [Golgi membrane] → inositol-P-ceramide B (C26) [Golgi] + diglyceride (1-16:1, 2-18:1) [Golgi membrane] | several | 2.-.-.- | Hanpo2_16688 and (Hanpo2_16414 or Hanpo2_16571 or Hanpo2_41957) | 18296751, 9092515
r_3476: IPC synthase (PI (1-16:0, 2-16:1) ceramide-3 (C24)) | ceramide-3 (C24) [Golgi] + 1-phosphatidyl-1D-myo-inositol (1-16:0, 2-16:1) [Golgi membrane] → inositol-P-ceramide C (C24) [Golgi] + diglyceride (1-16:0, 2-16:1) [Golgi membrane] | several | 2.-.-.- | Hanpo2_16688 and (Hanpo2_16414 or Hanpo2_16571 or Hanpo2_41957) | 18296751, 9092515
r_3477: IPC synthase (PI (1-16:1, 2-16:1) ceramide-3 (C24)) | ceramide-3 (C24) [Golgi] + 1-phosphatidyl-1D-myo-inositol (1-16:1, 2-16:1) [Golgi membrane] → inositol-P-ceramide C (C24) [Golgi] + diglyceride (1-16:1, 2-16:1) [Golgi membrane] | several | 2.-.-.- | Hanpo2_16688 and (Hanpo2_16414 or Hanpo2_16571 or Hanpo2_41957) | 18296751, 9092515
r_3478: IPC synthase (PI (1-18:0, 2-16:1) ceramide-3 (C24)) | ceramide-3 (C24) [Golgi] + 1-phosphatidyl-1D-myo-inositol (1-18:0, 2-16:1) [Golgi membrane] → inositol-P-ceramide C (C24) [Golgi] + diglyceride (1-18:0, 2-16:1) [Golgi membrane] | several | 2.-.-.- | Hanpo2_16688 and (Hanpo2_16414 or Hanpo2_16571 or Hanpo2_41957) | 18296751, 9092515
r_3479: IPC synthase (PI (1-18:1, 2-16:1) ceramide-3 (C24)) | ceramide-3 (C24) [Golgi] + 1-phosphatidyl-1D-myo-inositol (1-18:1, 2-16:1) [Golgi membrane] → inositol-P-ceramide C (C24) [Golgi] + diglyceride (1-18:1, 2-16:1) [Golgi membrane] | several | 2.-.-.- | Hanpo2_16688 and (Hanpo2_16414 or Hanpo2_16571 or Hanpo2_41957) | 18296751, 9092515
r_3481: IPC synthase (PI (1-16:1, 2-18:1) ceramide-3 (C24)) | ceramide-3 (C24) [Golgi] + 1-phosphatidyl-1D-myo-inositol (1-16:1, 2-18:1) [Golgi membrane] → inositol-P-ceramide C (C24) [Golgi] + diglyceride (1-16:1, 2-18:1) [Golgi membrane] | several | 2.-.-.- | Hanpo2_16688 and (Hanpo2_16414 or Hanpo2_16571 or Hanpo2_41957) | 18296751, 9092515
r_3484: IPC synthase (PI (1-16:0, 2-16:1) ceramide-3 (C26)) | ceramide-3 (C26) [Golgi] + 1-phosphatidyl-1D-myo-inositol (1-16:0, 2-16:1) [Golgi membrane] → inositol-P-ceramide C (C26) [Golgi] + diglyceride (1-16:0, 2-16:1) [Golgi membrane] | several | 2.-.-.- | Hanpo2_16688 and (Hanpo2_16414 or Hanpo2_16571 or Hanpo2_41957) | 18296751, 9092515
r_3485: IPC synthase (PI (1-16:1, 2-16:1) ceramide-3 (C26)) | ceramide-3 (C26) [Golgi] + 1-phosphatidyl-1D-myo-inositol (1-16:1, 2-16:1) [Golgi membrane] → inositol-P-ceramide C (C26) [Golgi] + diglyceride (1-16:1, 2-16:1) [Golgi membrane] | several | 2.-.-.- | Hanpo2_16688 and (Hanpo2_16414 or Hanpo2_16571 or Hanpo2_41957) | 18296751, 9092515
r_3486: IPC synthase (PI (1-18:0, 2-16:1) ceramide-3 (C26)) | ceramide-3 (C26) [Golgi] + 1-phosphatidyl-1D-myo-inositol (1-18:0, 2-16:1) [Golgi membrane] → inositol-P-ceramide C (C26) [Golgi] + diglyceride (1-18:0, 2-16:1) [Golgi membrane] | several | 2.-.-.- | Hanpo2_16688 and (Hanpo2_16414 or Hanpo2_16571 or Hanpo2_41957) | 18296751, 9092515
r_3487: IPC synthase (PI (1-18:1, 2-16:1) ceramide-3 (C26)) | ceramide-3 (C26) [Golgi] + 1-phosphatidyl-1D-myo-inositol (1-18:1, 2-16:1) [Golgi membrane] → inositol-P-ceramide C (C26) [Golgi] + diglyceride (1-18:1, 2-16:1) [Golgi membrane] | several | 2.-.-.- | Hanpo2_16688 and (Hanpo2_16414 or Hanpo2_16571 or Hanpo2_41957) | 18296751, 9092515
r_3489: IPC synthase (PI (1-16:1, 2-18:1) ceramide-3 (C26)) | ceramide-3 (C26) [Golgi] + 1-phosphatidyl-1D-myo-inositol (1-16:1, 2-18:1) [Golgi membrane] → inositol-P-ceramide C (C26) [Golgi] + diglyceride (1-16:1, 2-18:1) [Golgi membrane] | several | 2.-.-.- | Hanpo2_16688 and (Hanpo2_16414 or Hanpo2_16571 or Hanpo2_41957) | 18296751, 9092515
r_3492: IPC synthase (PI (1-16:0, 2-16:1) ceramide-4 (C24)) | ceramide-4 (C24) [Golgi] + 1-phosphatidyl-1D-myo-inositol (1-16:0, 2-16:1) [Golgi membrane] → inositol-P-ceramide D (C24) [Golgi] + diglyceride (1-16:0, 2-16:1) [Golgi membrane] | several | 2.-.-.- | Hanpo2_16688 and (Hanpo2_16414 or Hanpo2_16571 or Hanpo2_41957) | 18296751, 9092515
r_3493: IPC synthase (PI (1-16:1, 2-16:1) ceramide-4 (C24)) | ceramide-4 (C24) [Golgi] + 1-phosphatidyl-1D-myo-inositol (1-16:1, 2-16:1) [Golgi membrane] → inositol-P-ceramide D (C24) [Golgi] + diglyceride (1-16:1, 2-16:1) [Golgi membrane] | several | 2.-.-.- | Hanpo2_16688 and (Hanpo2_16414 or Hanpo2_16571 or Hanpo2_41957) | 18296751, 9092515
r_3494: IPC synthase (PI (1-18:0, 2-16:1) ceramide-4 (C24)) | ceramide-4 (C24) [Golgi] + 1-phosphatidyl-1D-myo-inositol (1-18:0, 2-16:1) [Golgi membrane] → inositol-P-ceramide D (C24) [Golgi] + diglyceride (1-18:0, 2-16:1) [Golgi membrane] | several | 2.-.-.- | Hanpo2_16688 and (Hanpo2_16414 or Hanpo2_16571 or Hanpo2_41957) | 18296751, 9092515
r_3495: IPC synthase (PI (1-18:1, 2-16:1) ceramide-4 (C24)) | ceramide-4 (C24) [Golgi] + 1-phosphatidyl-1D-myo-inositol (1-18:1, 2-16:1) [Golgi membrane] → inositol-P-ceramide D (C24) [Golgi] + diglyceride (1-18:1, 2-16:1) [Golgi membrane] | several | 2.-.-.- | Hanpo2_16688 and (Hanpo2_16414 or Hanpo2_16571 or Hanpo2_41957) | 18296751, 9092515
r_3497: IPC synthase (PI (1-16:1, 2-18:1) ceramide-4 (C24)) | ceramide-4 (C24) [Golgi] + 1-phosphatidyl-1D-myo-inositol (1-16:1, 2-18:1) [Golgi membrane] → inositol-P-ceramide D (C24) [Golgi] + diglyceride (1-16:1, 2-18:1) [Golgi membrane] | several | 2.-.-.- | Hanpo2_16688 and (Hanpo2_16414 or Hanpo2_16571 or Hanpo2_41957) | 18296751, 9092515
r_3500: IPC synthase (PI (1-16:0, 2-16:1) ceramide-4 (C26)) | ceramide-4 (C26) [Golgi] + 1-phosphatidyl-1D-myo-inositol (1-16:0, 2-16:1) [Golgi membrane] → inositol-P-ceramide D (C26) [Golgi] + diglyceride (1-16:0, 2-16:1) [Golgi membrane] | several | 2.-.-.- | Hanpo2_16688 and (Hanpo2_16414 or Hanpo2_16571 or Hanpo2_41957) | 18296751, 9092515
r_3501: IPC synthase (PI (1-16:1, 2-16:1) ceramide-4 (C26)) | ceramide-4 (C26) [Golgi] + 1-phosphatidyl-1D-myo-inositol (1-16:1, 2-16:1) [Golgi membrane] → inositol-P-ceramide D (C26) [Golgi] + diglyceride (1-16:1, 2-16:1) [Golgi membrane] | several | 2.-.-.- | Hanpo2_16688 and (Hanpo2_16414 or Hanpo2_16571 or Hanpo2_41957) | 18296751, 9092515
r_3502: IPC synthase (PI (1-18:0, 2-16:1) ceramide-4 (C26)) | ceramide-4 (C26) [Golgi] + 1-phosphatidyl-1D-myo-inositol (1-18:0, 2-16:1) [Golgi membrane] → inositol-P-ceramide D (C26) [Golgi] + diglyceride (1-18:0, 2-16:1) [Golgi membrane] | several | 2.-.-.- | Hanpo2_16688 and (Hanpo2_16414 or Hanpo2_16571 or Hanpo2_41957) | 18296751, 9092515
r_3503: IPC synthase (PI (1-18:1, 2-16:1) ceramide-4 (C26)) | ceramide-4 (C26) [Golgi] + 1-phosphatidyl-1D-myo-inositol (1-18:1, 2-16:1) [Golgi membrane] → inositol-P-ceramide D (C26) [Golgi] + diglyceride (1-18:1, 2-16:1) [Golgi membrane] | several | 2.-.-.- | Hanpo2_16688 and (Hanpo2_16414 or Hanpo2_16571 or Hanpo2_41957) | 18296751, 9092515
r_3505: IPC synthase (PI (1-16:1, 2-18:1) ceramide-4 (C26)) | ceramide-4 (C26) [Golgi] + 1-phosphatidyl-1D-myo-inositol (1-16:1, 2-18:1) [Golgi membrane] → inositol-P-ceramide D (C26) [Golgi] + diglyceride (1-16:1, 2-18:1) [Golgi membrane] | several | 2.-.-.- | Hanpo2_16688 and (Hanpo2_16414 or Hanpo2_16571 or Hanpo2_41957) | 18296751, 9092515
r_3525: H+ transport, cytoplasm-ER membrane | H+ [cytoplasm] ⇌ H+ [endoplasmic reticulum membrane] | several | - | - | -
r_3526: H2O transport, cytoplasm-ER membrane | H2O [cytoplasm] ⇌ H2O [endoplasmic reticulum membrane] | several | - | - | -
r_3528: coenzyme A transport, cytoplasm-ER membrane | CoA [cytoplasm] ⇌ CoA [endoplasmic reticulum membrane] | several | - | - | -
r_3531: O2 transport, cytoplasm-ER membrane | oxygen [cytoplasm] ⇌ oxygen [endoplasmic reticulum membrane] | several | - | - | -
r_3532: NADH transport, cytoplasm-ER membrane | NADH [cytoplasm] ⇌ NADH [endoplasmic reticulum membrane] | several | - | - | -
r_3533: NAD transport, cytoplasm-ER membrane | NAD [cytoplasm] ⇌ NAD [endoplasmic reticulum membrane] | several | - | - | -
r_3534: glycerol 3-phosphate transport, cytoplasm-ER membrane | glycerol 3-phosphate [cytoplasm] ⇌ glycerol 3-phosphate [endoplasmic reticulum membrane] | several | - | - | -
r_3536: diphosphate transport, cytoplasm-ER membrane | diphosphate [cytoplasm] ⇌ diphosphate [endoplasmic reticulum membrane] | several | - | - | -
r_3537: phosphate transport, cytoplasm-ER membrane | phosphate [cytoplasm] ⇌ phosphate [endoplasmic reticulum membrane] | several | - | - | -
r_3538: CTP transport, cytoplasm-ER membrane | CTP [cytoplasm] ⇌ CTP [endoplasmic reticulum membrane] | several | - | - | -
r_3540: CMP transport, cytoplasm-ER membrane | CMP [cytoplasm] ⇌ CMP [endoplasmic reticulum membrane] | several | - | - | -
r_3669: carbon dioxide transport, cytoplasm-mitochondrial membrane | CO2 [cytoplasm] ⇌ CO2 [mitochondrial membrane] | several | - | - | -
r_3957: H+ transport, mitochondrion-mitochondrial membrane | H+ [mitochondrion] ⇌ H+ [mitochondrial membrane] | several | - | - | -
r_4046: non-growth associated maintenance reaction | ATP + H2O → ADP + H+ + phosphate | cytoplasm | - | - | -
r_4046_sce: non-growth associated maintenance reaction | ATP + H2O → ADP + H+ + phosphate | cytoplasm | - | - | -
r_4047: protein pseudoreaction | 0.089388 Ala-tRNA(Ala) + 0.067989 Arg-tRNA(Arg) + 0.062959 Asn-tRNA(Asn) + 0.07932 Asp-tRNA(Asp) + 0.017983 Cys-tRNA(Cys) + 0.055103 Gln-tRNA(Gln) + 0.092544 Glu-tRNA(Glu) + 0.074224 Gly-tRNA(Gly) + 0.029418 His-tRNA(His) + 0.078633 Ile-tRNA(Ile) + 0.13907 Leu-tRNA(Leu) + 0.090152 Lys-tRNA(Lys) + 0.028981 Met-tRNA(Met) + 0.060299 Phe-tRNA(Phe) + 0.062745 Pro-tRNA(Pro) + 0.11286 Ser-tRNA(Ser) + 0.074256 Thr-tRNA(Thr) + 0.015177 Trp-tRNA(Trp) + 0.048187 Tyr-tRNA(Tyr) + 0.087889 Val-tRNA(Val) → 0.089388 tRNA(Ala) + 0.067989 tRNA(Arg) + 0.062959 tRNA(Asn) + 0.07932 tRNA(Asp) + 0.017983 tRNA(Cys) + 0.055103 tRNA(Gln) + 0.092544 tRNA(Glu) + 0.074224 tRNA(Gly) + 0.029418 tRNA(His) + 0.078633 tRNA(Ile) + 0.13907 tRNA(Leu) + 0.090152 tRNA(Lys) + 0.028981 tRNA(Met) + 0.060299 tRNA(Phe) + 0.062745 tRNA(Pro) + 0.11286 tRNA(Ser) + 0.074256 tRNA(Thr) + 0.015177 tRNA(Trp) + 0.048187 tRNA(Tyr) + 0.087889 tRNA(Val) + protein | cytoplasm | - | - | -
r_4239: L-arginyl-tRNA(Arg):protein arginyltransferase | Arg-tRNA(Arg) + Protein ⇌ H+ + tRNA(Arg) + L-Arginyl-protein | cytoplasm | 2.3.2.8 | Hanpo2_15117 | -
r_4219: D-aminoacyl-tRNA deacylase (DTD) (EC 3.1.1.96) (D-tyrosyl-tRNA(Tyr) deacylase) (Gly-tRNA(Ala) deacylase) (EC 3.1.1.-) | H2O + D-tyrosyl-tRNA(Tyr) ⇌ H+ + tRNA(Tyr) + D-tyrosine | cytoplasm | 3.1.1.96, 3.1.1.- | Hanpo2_49387 | -
r_4152: Cytochrome c apocytochrome-c-lyase | Cytochrome c ⇌ ferroheme b + Apocytochrome c | mitochondrion | 4.4.1.-, 4.4.1.17 | Hanpo2_13669 or Hanpo2_76806 or OLD_rhto_RHTO_07696 | -
r_4153: (R)-Acetoin:NAD+ oxidoreductase | (R)-acetoin + NAD ⇌ H+ + NADH + diacetyl | cytoplasm | 1.1.1.303 | Hanpo2_24530 | -
r_4154: Probable diacetyl reductase [(R)-acetoin forming] 2 (EC 1.1.1.303) | NAD [nucleus] + (R)-acetoin [nucleus] ⇌ H+ [cytoplasm] + diacetyl [nucleus] + NADH [nucleus] | several | 1.1.1.303 | Hanpo2_24530 | -
r_4155: Glutamyl-tRNA(Gln) amidotransferase subunit B, mitochondrial (Glu-AdT subunit B) (EC 6.3.5.-) (Cytochrome c oxidase assembly factor PET112) | ATP + H2O + L-glutamyl-tRNA(Gln) + L-glutamine → ADP + 2 H+ + L-glutamate + phosphate + Gln-tRNA(Gln) | mitochondrion | 6.3.5.- | Hanpo2_93893 | -
r_4160: ADP-ribose pyrophosphatase (EC 3.6.1.13) (ADP-ribose diphosphatase) (ADP-ribose phosphohydrolase) (Adenosine diphosphoribose pyrophosphatase) (ADPR-PPase) | H2O + ADP-ribose ⇌ AMP + 2 H+ + D-ribofuranose 5-phosphate | cytoplasm | 3.6.1.13 | Hanpo2_83988 | -
r_4164: oxalate:CoA ligase (AMP-forming) | ATP + CoA + Oxalate ⇌ AMP + diphosphate + Oxalyl-CoA | peroxisome | 6.-.-.- | Hanpo2_96525 | -
r_4169: Probable metabolite transport protein YBR241C | D-galactose [cytoplasm] ⇌ D-galactose [vacuole] | several | - | Hanpo2_16292 or OLD_rhto_RHTO_00074 | -
r_4171: (5-glutamyl)-peptide:amino-acid 5-glutamyltransferase | glutathione + H2O → L-cysteinylglycine + L-glutamate | cytoplasm | 3.4.-.- | Hanpo2_100832 and Hanpo2_88781 | -
r_4174: Probable ATP-dependent permease | cholesterol [endoplasmic reticulum] ⇌ cholesterol [endoplasmic reticulum membrane] | several | - | Hanpo2_15386 or Hanpo2_15530 or Hanpo2_16219 or Hanpo2_95275 or OLD_rhto_RHTO_01377 | -
r_4175: Putative aryl-alcohol dehydrogenase AAD3 (EC 1.1.1.-) | NAD + 3-chlorobenzyl alcohol ⇌ H+ + NADH + 3-chlorobenzaldehyde | cytoplasm | 1.1.1.- | Hanpo2_17580 or Hanpo2_98825 or OLD_rhto_RHTO_05962 | -
r_4176: Putative aryl-alcohol dehydrogenase AAD3 (EC 1.1.1.-) | NAD + 3-hydroxybenzyl alcohol ⇌ H+ + NADH + 3-hydroxybenzaldehyde | cytoplasm | 1.1.1.- | Hanpo2_17580 or Hanpo2_98825 or OLD_rhto_RHTO_05962 | -
r_4177: Putative aryl-alcohol dehydrogenase AAD3 (EC 1.1.1.-) | NAD + 3-methylbenzyl alcohol ⇌ H+ + NADH + 3-methylbenzaldehyde | cytoplasm | 1.1.1.- | Hanpo2_17580 or Hanpo2_98825 or OLD_rhto_RHTO_05962 | -
r_4178: Putative aryl-alcohol dehydrogenase AAD3 (EC 1.1.1.-) | NAD + 4-isopropylbenzyl alcohol ⇌ H+ + NADH + p-cumic aldehyde | cytoplasm | 1.1.1.- | Hanpo2_17580 or Hanpo2_98825 or OLD_rhto_RHTO_05962 | -
r_4179: Putative aryl-alcohol dehydrogenase AAD3 (EC 1.1.1.-) | NAD + 4-methylbenzyl alcohol ⇌ H+ + NADH + 4-methylbenzaldehyde | cytoplasm | 1.1.1.- | Hanpo2_17580 or Hanpo2_98825 or OLD_rhto_RHTO_05962 | -
r_4180: Benzyl alcohol:NAD+ oxidoreductase | NAD + benzyl alcohol ⇌ H+ + NADH + benzaldehyde | cytoplasm | 1.1.1.- | Hanpo2_17580 or Hanpo2_98825 or OLD_rhto_RHTO_05962 | -
r_4181: Manganese-transporting ATPase 1 (EC 3.6.3.-) | ATP [cytoplasm] + H2O [cytoplasm] + Mn(2+) [cytoplasm] ⇌ ADP [cytoplasm] + H+ [cytoplasm] + phosphate [cytoplasm] + Mn(2+) [endoplasmic reticulum] | several | 3.6.3.- | Hanpo2_81398 | -
r_4187: L-proline:tRNA(Pro) ligase (AMP-forming) | ATP + L-proline + tRNA(Pro) → AMP + diphosphate + Pro-tRNA(Pro) | mitochondrion | 6.1.1.15 | Hanpo2_39276 | -
r_4188: Glutathione-specific gamma-glutamylcyclotransferase (Gamma-GCG) (EC 4.3.2.-) | glutathione → L-cysteinylglycine + 5-oxo-L-proline | cytoplasm | 4.3.2.- | Hanpo2_15762 | -
r_4205: 5-oxo-L-proline amidohydrolase (ATP-hydrolysing) | ATP + 2 H2O + 5-oxo-L-proline → ADP + H+ + L-glutamate + phosphate | cytoplasm | 3.5.2.9 | Hanpo2_102866 or Hanpo2_15852 or Hanpo2_24575 or Hanpo2_83562 or Hanpo2_83904 or Hanpo2_88885 | -
r_4190: superoxide:superoxide oxidoreductase | 2 H+ + 2 superoxide ⇌ hydrogen peroxide + oxygen | mitochondrion | 1.15.1.1 | Hanpo2_15457 | -
r_4191: 2-Deoxy-D-glucose 6-phosphate phosphohydrolase | H2O + 2-deoxy-D-glucose 6-phosphate ⇌ phosphate + 2-deoxy-D-glucose | cytoplasm | 3.1.3.68 | Hanpo2_91928 | -
r_4193: S-Adenosyl-L-methionine:histone-L-lysine N6-methyltransferase | S-adenosyl-L-methionine + L-lysine-[histone] ⇌ H+ + S-adenosyl-L-homocysteine + N6-methyl-L-lysine-[histone] | nucleus | 2.1.1.43 | Hanpo2_15195 or Hanpo2_49733 or OLD_rhto_RHTO_03333 | -
r_4194: Zinc transporter YKE4 | Zn(2+) [cytoplasm] ⇌ Zn(2+) [endoplasmic reticulum] | several | - | Hanpo2_83362 | -
r_4195: Zinc transporter YKE4 | Zn(2+) [mitochondrion] ⇌ Zn(2+) [vacuole] | several | - | Hanpo2_16156 or OLD_rhto_RHTO_01536 | -
r_4196: NADH:ferricytochrome-b5 oxidoreductase | NADH + 2 Ferricytochrome b5 ⇌ H+ + NAD + 2 Ferrocytochrome b5 | endoplasmic reticulum | 1.6.2.2 | Hanpo2_15555 or Hanpo2_50531 or Hanpo2_83574 or Hanpo2_87483 or Hanpo2_97447 | -
r_4197: NADH-cytochrome b5 reductase 1 (EC 1.6.2.2) (Microsomal cytochrome b reductase) (P35) | NADH + 2 Ferricytochrome b5 ⇌ H+ + NAD + 2 Ferrocytochrome b5 | mitochondrion | 1.6.2.2 | Hanpo2_15555 or Hanpo2_50531 or Hanpo2_83574 or Hanpo2_87483 or Hanpo2_97447 | -
r_4200: Glutathione S-transferase 1 (EC 2.5.1.18) (GST-I) | glutathione + RX ⇌ HX + R-S-glutathione | cytoplasm | 2.5.1.18 | Hanpo2_45417 | -
r_4206: threo-3-hydroxy-L-aspartate ammonia-lyase | Threo-3-hydroxy-L-aspartate ⇌ ammonium + oxaloacetate | cytoplasm | 4.3.1.16 | Hanpo2_15860 | -
r_1239: oxaloacetate transport | H+ [cytoplasm] + oxaloacetate [cytoplasm] → H+ [mitochondrion] + oxaloacetate [mitochondrion] | several | - | Hanpo2_24938 | -
r_4185: oxaloacetate carboxy-lyase (pyruvate-forming) | H+ + oxaloacetate → CO2 + pyruvate | cytoplasm | 4.1.3.17, 4.1.1.3 | Hanpo2_17376 | -
r_4207: Glutathione S-transferase omega-like 2 (EC 2.5.1.18) (Extracellular mutant protein 4) (Glutathione-dependent dehydroascorbate reductase) (EC 1.8.5.1) | RX + glutathione ⇌ HX + R-S-glutathione | peroxisome | 2.5.1.18 | Hanpo2_45417 | -
r_4208: glutathione:dehydroascorbate oxidoreductase | 2 glutathione + dehydroascorbate ⇌ glutathione disulfide + ascorbate | cytoplasm | 2.5.1.18, 1.8.5.1 | Hanpo2_45417 | -